# molybdenum cofactor sulfurtransferase (ABA3, UniProt Q9C5X8)

Organism: Arabidopsis thaliana
Cofactors: Pyridoxal 5'-phosphate
EC: 2.8.1.9

## Function
Molybdenum cofactor sulfurtransferase is an enzyme in the cytosol that catalyzes a reaction in the thio-molybdenum cofactor biosynthesis pathway whereby molybdenum cofactor becomes thio-molybdenum cofactor. It requires pyridoxal 5'-phosphate as a cofactor.

## Reactions catalysed
molybdenum cofactor (Moco) + L-Cysteine + reduced electron acceptor => Thio-molybdenum cofactor + L-Alanine + Water + oxidized electron acceptor